EC 1.3.3.3: coproporphyrinogen oxidase (BRENDA) (part 3 of 7)

Inhibitors (-):
- decreased activity at high ionic strength; Bos taurus, Saccharomyces cerevisiae [Yoshinaga 1997, Poulson 1974]
- heme inhibits the mitochondrial import of the enzyme; Homo sapiens [Susa 2002]
- mutation of the nucleotide binding motif GGGXXTP does not affect the enzyme activity; Escherichia coli [Breckau 2003]
- 1,10-phenanthroline (25% inhibition of aerobic, 53% inhibition of anaerobic enzyme at 10 mM); Saccharomyces cerevisiae [Poulson 1974]
- 1,10-phenanthroline (90% inhibition of anaerobic reaction at 0.17 mM); Cereibacter sphaeroides [Tait 1976, Tait 1972]
- 1,10-phenanthroline (inhibition at 1 mM); Nicotiana tabacum [Hsu 1970]
- 1,4-Naphthoquinone (61% inhibition at 0.015 mM); Cereibacter sphaeroides [Tait 1972]
- 2,2-bipyridyl (77% inhibition of anaerobic reaction at 1.5 mM); Cereibacter sphaeroides [Tait 1976, Tait 1972]
- 2,4,6-Trinitrobenzene (60% inhibition at 3.4 mM); Gallus gallus [Jones 1997]
- 2,4-dinitrophenol (90% inhibition of anaerobic reaction at 0.7 mM); Cereibacter sphaeroides [Tait 1976]
- 2,4-dinitrophenol (95% inhibition of anaerobic reaction at 1 mM); Cereibacter sphaeroides [Tait 1972]
- 5,5-dithiobis(2-nitrobenzoic acid) (30-40% inhibition at 1 mM); Saccharomyces cerevisiae [Camadro 1986]
- 5,5-dithiobis(2-nitrobenzoic acid) (significant inhibition, IC50: 0.05 mM); Mus musculus [Bogard 1989]
- Ag+ (67% inhibition at 1 mM); Chromatium sp. [Mori 1972]
- bis(sulfosuccinimidyl) suberate 56% residual activity as compared to not cross-linked enzyme; Homo sapiens [Stephenson 2005]
- cetyltrimethylammonium chloride (86% inhibition at 0.05%); Bos taurus [Yoshinaga 1980a]
- Co2+ (inhibition above 5 mM); Nicotiana tabacum [Hsu 1970]
- Coproporphyrin I (70% inhibition at 0.0195 mM); Rattus sp. [Elder 1978c]
- Coproporphyrin II (61% inhibition at 0.0206 mM); Rattus sp. [Elder 1978c]
- coproporphyrin III (52% inhibition at 0.0194 mM); Rattus sp. [Elder 1978c]
- coproporphyrin III (competitive inhibitor); Saccharomyces cerevisiae [Labbe 1997]
- Coproporphyrin IV (30% inhibition at 0.0196 mM); Rattus sp. [Elder 1978c]
- Cu2+ (inhibition at 0.1 mM); Nicotiana tabacum [Hsu 1970]
- diethyl dicarbonate (concentration-dependent inhibition, complete inactivation at 50 mM); Rattus sp. [Sorianello 2000]
- EDTA; Escherichia coli [Breckau 2003]
- EDTA (16% inhibition of aerobic, 41% inhibition of anaerobic enzyme at 10 mM); Saccharomyces cerevisiae [Poulson 1974]
- EDTA (inhibition at 1 mM); Nicotiana tabacum [Hsu 1970]
- EGTA; Escherichia coli [Breckau 2003]
- FAD (95% inhibition of anaerobic reaction at 0.03 mM); Cereibacter sphaeroides [Tait 1976, Tait 1972]
- Fe2+ (inhibition above 0.1 mM); Nicotiana tabacum [Hsu 1970]
- FMN (95% inhibition of anaerobic reaction at 0.03 mM); Cereibacter sphaeroides [Tait 1976, Tait 1972]
- GSH (slight inhibition of aerobic, 41% inhibition of anaerobic enzyme at 5 mM); Saccharomyces cerevisiae [Poulson 1974]
- GSSG (31% inhibition of anerobic, 25% inhibition of aerobic enzyme at 5 mM); Saccharomyces cerevisiae [Poulson 1974]
- Harderoporphyrin (27% inhibition at 0.02 mM); Rattus sp. [Elder 1978c]
- Hg2+ (87% inhibition at 1 mM); Chromatium sp. [Mori 1972]
- Hg2+ (acts comparably on wild-type and mutant N272H); Homo sapiens [Li 2009]
- iodoacetate (17% inhibition at 0.1 mM); Gallus gallus [Jones 1997]
- iodoacetate (40-50% inhibition at 1 mM); Saccharomyces cerevisiae [Camadro 1986]
- KCl (70% inhibition at 1 M); Rattus sp. [Sorianello 2000]
- L-ethionine (inhibition of anaerobic enzyme, 48% at 5 mM); Saccharomyces cerevisiae [Poulson 1974]
- Mn2+ (inhibition above 5 mM); Nicotiana tabacum [Hsu 1970]
- N-Acetylimidazole (90% inhibition at 0.6 mM); Gallus gallus [Jones 1997]
- N-bromosuccinimide; Saccharomyces cerevisiae [Labbe 1997]
- N-bromosuccinimide (concentration-dependent inhibition, complete inactivation at 50 mM); Rattus sp. [Sorianello 2000]
- N-ethylmaleimide (33% inhibition at 0.4 mM); Gallus gallus [Jones 1997]
- N-ethylmaleimide (86% inhibition of anaerobic, 54% inhibition of aerobic enzyme at 20 mM); Saccharomyces cerevisiae [Poulson 1974]
- NaCl (60% inhibition at 1 M); Rattus sp. [Sorianello 2000]
- p-chloromercuribenzene sulfonate (40% inhibition at 20 mM); Saccharomyces cerevisiae [Miyake 1968]
- p-chloromercuribenzoate (60% inhibition at 1 mM); Saccharomyces cerevisiae [Camadro 1986]
- p-hydroxymercuribenzoate (44% inhibition of anaerobic, 23% inhibition of aerobic enzyme at 0.5 mM); Saccharomyces cerevisiae [Poulson 1974]
- p-hydroxyphenylglyoxal (55% inhibition at 0.1 mM); Gallus gallus [Jones 1997]
- Pentacarboxylate porphyrin III (10% inhibition at 0.0198 mM); Rattus sp. [Elder 1978c]
- Phenylglyoxal (concentration-dependent inhibition, complete inactivation at 50 mM); Rattus sp. [Sorianello 2000]
- protoporphyrin-IX (inhibition of HemF); Escherichia coli [Breckau 2003]
- riboflavin (95% inhibition of anaerobic reaction at 0.03 mM); Cereibacter sphaeroides [Tait 1976, Tait 1972]
- S-adenosylethionine (marked inhibition of anaerobic reaction); Cereibacter sphaeroides [Tait 1972]
- S-adenosylhomocysteine (marked inhibition of anaerobic reaction); Cereibacter sphaeroides [Tait 1972]
- SDS (84% inhibition at 0.05%, w/v); Bos taurus [Yoshinaga 1980a]
- SDS (inhibitory); Bos taurus [Yoshinaga 1997]
- sodium cholate; Mus musculus [Bogard 1989]
- sodium deoxycholate (71% inhibition at 0.05%, w/v); Bos taurus [Yoshinaga 1980a]
- sodium deoxycholate (inhibitory); Bos taurus [Yoshinaga 1997]
- sulfosuccinimidyl 4-(N-maleimidomethyl) cyclohexane-1-carboxylate 40% residual activity as compared to not cross-linked enzyme; Homo sapiens [Stephenson 2005]
- Tetranitromethane (60% decrease of Vmax at 1.6 mol modified tyrosine per mol enzyme, Km not affected); Bos taurus [Yoshinaga 1980b]
- Tetranitromethane (92% inhibition at 0.64 mM); Gallus gallus [Jones 1997]

Ki:
- 0.0076 mM for Coproporphyrinogen-III (competitive inhibition); Rattus sp. [Elder 1978c]

IC50:
- 0.05 mM for 5,5-dithiobis(2-nitrobenzoic acid) (significant inhibition, IC50: 0.05 mM); Mus musculus [Bogard 1989]

KM:
- 0.000011 mM for 3-[7,13-di(2-carboxy-ethyl)-17-ethyl-3,8,12,18-tetramethyl-porphyrinogen-2-yl]-propionic acid (at 37°C); Homo sapiens [Morgenthaler 2008]
- 0.000066 mM for Coproporphyrinogen III (in 250 mM Tris-HCl, 2.5 mM EDTA, pH 7.15, at 37°C); Homo sapiens [Wang 2008]
- 0.000066 mM for Coproporphyrinogen-III (pH 7.2, 37°C); Homo sapiens [Wang 2008]
- 0.0001 mM for 3-[7-(2-carboxy-ethyl)-13,17-di-tert-butyl-3,8,12,18-tetramethyl-porphyrinogen-2-yl]-propionic acid; Gallus gallus [Jones 2002]
- 0.00012 mM for Coproporphyrinogen-III; Rattus sp. [Elder 1978c]
- 0.00013 mM for Coproporphyrinogen-III (with monovinyl product); Homo sapiens [Cooper 2005b]
- 0.00015 mM for Coproporphyrinogen-III (mutant enzyme H158A, at 37°C); Homo sapiens [Gitter 2006]
- 0.00015 mM for Harderoporphyrinogen (mutant enzyme H158A, at 37°C); Homo sapiens [Gitter 2006]
- 0.00016 mM for Coproporphyrinogen-III; Rattus sp. [Grandchamp 1978]
- 0.00025 mM for Coproporphyrinogen-III (recombinant enzyme); Glycine max [Santana 2002]
- 0.00029 mM for Coproporphyrinogen-III (wild-type, pH 7.2, 37°C); Homo sapiens [Li 2009]
- 0.0003 mM for Coproporphyrinogen-III; Homo sapiens [Martasek 1997]
- 0.0003 mM for Coproporphyrinogen-III (wild type enzyme, at 37°C); Homo sapiens [Gitter 2006]
- 0.00034 mM for Coproporphyrinogen-III (wild-type, divinyl product, 37°C, pH not specified in the publication); Homo sapiens [Stephenson 2007b]
- 0.00034 mM for Coproporphyrinogen-III (wild-type, production to intermediate divinyl); Homo sapiens [Stephenson 2007a]
- 0.00034 mM for Harderoporphyrinogen (wild type enzyme); Homo sapiens [Stephenson 2007a]
- 0.00035 mM for 3-[7-(2-carboxy-ethyl)-13,17-diisopropyl-3,8,12,18-tetramethyl-porphyrinogen-2-yl]-propionic acid; Gallus gallus [Jones 2002]
- 0.0005 mM for Coproporphyrinogen-III (mutant R231W); Homo sapiens [Martasek 1997]
- 0.00054 mM for Coproporphyrinogen III (pH and temperature not specified in the publication); Homo sapiens [Cooper 2005a]
- 0.00054 mM for Coproporphyrinogen-III (mutant N272H, pH 7.2, 37°C); Homo sapiens [Li 2009]
- 0.00054 mM for Coproporphyrinogen-III (total product); Homo sapiens [Cooper 2005a]
- 0.00055 mM for Coproporphyrinogen-III (divinyl as product); Homo sapiens [Cooper 2005a]
- 0.00056 mM for 3-[7-(2-carboxy-ethyl)-13,17-diethyl-3,8,12,18-tetramethyl-porphyrinogen-2-yl]-propionic acid (at 37°C); Homo sapiens [Morgenthaler 2008]
- 0.00056 mM for mesoporphyrinogen-VI (wild type enzyme); Homo sapiens [Stephenson 2007a]
- 0.00056 mM for mesoporphyrinogen-VI (wild type enzyme, at 37°C); Homo sapiens [Stephenson 2007a]
- 0.00056 mM for mesoporphyrinogen-VI (wild-type, monovinyl product, 37°C, pH not specified in the publication); Homo sapiens [Stephenson 2007b]
- 0.00056 mM for mesoporphyrinogen-VI (wild-type, production to intermediate monovinyl); Homo sapiens [Stephenson 2007a]
- 0.0006 mM for Coproporphyrinogen-III; Homo sapiens [Medlock 1996]
- 0.00065 mM for coproporphyrinogen-IV (with monovinyl product); Homo sapiens [Cooper 2005b]
- 0.00068 mM for Coproporphyrinogen-III (at 37°C); Homo sapiens [Morgenthaler 2008]
- 0.00068 mM for Coproporphyrinogen-III (total product); Homo sapiens [Cooper 2005b]
- 0.0007 mM for Coproporphyrinogen-III (with divinyl product); Homo sapiens [Cooper 2005b]
- 0.00078 mM for Coproporphyrinogen-III (mutant D400A); Homo sapiens [Stephenson 2007a]
- 0.00078 mM for Coproporphyrinogen-III (mutant D400A, total product, 37°C, pH not specified in the publication); Homo sapiens [Stephenson 2007b]
- 0.00078 mM for Coproporphyrinogen-III (mutant enzyme D400A); Homo sapiens [Stephenson 2007a]
- 0.00078 mM for Coproporphyrinogen-III (mutant enzyme D400A, at 37°C); Homo sapiens [Stephenson 2007a]
- 0.00078 mM for coproporphyrinogen-IV (total product); Homo sapiens [Cooper 2005b]
- 0.00079 mM for Coproporphyrinogen-III (wild type enzyme); Homo sapiens [Stephenson 2007a]
- 0.00079 mM for Coproporphyrinogen-III (wild type enzyme, at 37°C); Homo sapiens [Stephenson 2007a]
- 0.00079 mM for Coproporphyrinogen-III (wild-type); Homo sapiens [Stephenson 2007a]
- 0.00079 mM for Coproporphyrinogen-III (wild-type, total product, 37°C, pH not specified in the publication); Homo sapiens [Stephenson 2007b]
- 0.00083 mM for coproporphyrinogen-IV (with divinyl product); Homo sapiens [Cooper 2005b]
- 0.00085 mM for 3-[7,17-di(2-carboxy-ethyl)-13-ethyl-3,8,12,18-tetramethyl-porphyrinogen-2-yl]-propionic acid (at 37°C); Homo sapiens [Morgenthaler 2008]
- 0.00088 mM for 3-[7,17-di(2-carboxy-ethyl)-13-benzyl-3,8,12,18-tetramethyl-porphyrinogen-2-yl]-propionic acid; Gallus gallus [Jones 2002]
- 0.0009 mM for coproporphyrinogen IV; Rattus sp. [Elder 1978c]
- 0.00096 mM for Coproporphyrinogen-III (mutant R401A, divinyl product, 37°C, pH not specified in the publication); Homo sapiens [Stephenson 2007b]
- 0.00096 mM for Coproporphyrinogen-III (mutant R401A, production to intermediate divinyl); Homo sapiens [Stephenson 2007a]
- 0.00096 mM for Harderoporphyrinogen (mutant enzyme R401A); Homo sapiens [Stephenson 2007a]
- 0.00097 mM for Coproporphyrinogen-III (monovinyl as product); Homo sapiens [Cooper 2005a]
- 0.00099 mM for 3-[7-(2-carboxy-ethyl)-13,17-diethyl-3,8,12,18-tetramethyl-porphyrinogen-2-yl]-propionic acid; Gallus gallus [Jones 2002]
- 0.001 mM for 3-[7-(2-carboxy-ethyl)-3,8,12,13,17,18-hexamethyl-porphyrinogen-2-yl]-propionic acid; Gallus gallus [Jones 2002]
- 0.001 mM for Coproporphyrinogen-III; Rattus sp. [Li 1986]
- 0.0012 mM for Harderoporphyrinogen (wild type enzyme, at 37°C); Homo sapiens [Gitter 2006]
- 0.0013 mM for pentacarboxylate porphyrinogen 5dab (monovinyl as product); Homo sapiens [Cooper 2005a]
- 0.0013 mM for pentacarboxylate porphyrinogen 5dab (total product); Homo sapiens [Cooper 2005a]
- 0.0016 mM for Coproporphyrinogen-III (HemF mutant C167S); Escherichia coli [Breckau 2003]
- 0.0016 mM for Harderoporphyrinogen; Rattus sp. [Elder 1978c]
- 0.002 mM for 3-[7,13-di(2-carboxy-ethyl)-17-benzyl-3,8,12,18-tetramethyl-porphyrinogen-2-yl]-propionic acid; Gallus gallus [Jones 2002]
- 0.002 mM for Coproporphyrinogen-III (HemF mutant Y240F); Escherichia coli [Breckau 2003]
- 0.002 mM for mesoporphyrinogen-VI (mutant R401A, monovinyl product, 37°C, pH not specified in the publication); Homo sapiens [Stephenson 2007b]
- 0.002 mM for mesoporphyrinogen-VI (mutant R401A, production to intermediate monovinyl); Homo sapiens [Stephenson 2007a]
- 0.002 mM for mesoporphyrinogen-VI (mutant enzyme R401A); Homo sapiens [Stephenson 2007a]
- 0.002 mM for mesoporphyrinogen-VI (mutant enzyme R401A, at 37°C); Homo sapiens [Stephenson 2007a]
- 0.0021 mM for Coproporphyrinogen-III (HemF mutant G127V); Escherichia coli [Breckau 2003]
- 0.0026 mM for Coproporphyrinogen-III (recombinant O2-dependent enzyme form HemF); Escherichia coli [Breckau 2003]
- 0.0029 mM for Coproporphyrinogen-III (mutant R401A); Homo sapiens [Stephenson 2007a]
- 0.0029 mM for Coproporphyrinogen-III (mutant R401A, total product, 37°C, pH not specified in the publication); Homo sapiens [Stephenson 2007b]
- 0.0029 mM for Coproporphyrinogen-III (mutant enzyme R401A); Homo sapiens [Stephenson 2007a]
- 0.0029 mM for Coproporphyrinogen-III (mutant enzyme R401A, at 37°C); Homo sapiens [Stephenson 2007a]
- 0.003 mM for Coproporphyrinogen-III (HemF mutants Y213F, T132A, and W166L); Escherichia coli [Breckau 2003]
- 0.0031 mM for Coproporphyrinogen-III (recombinant wild-type enzyme, pH 7.0, 37°C); Escherichia coli [Macieira 2003]
- 0.0032 mM for Coproporphyrinogen-III; Gallus gallus [Jones 2002]
- 0.0032 mM for Coproporphyrinogen-III (HemF mutant W298L); Escherichia coli [Breckau 2003]
- 0.0032 mM for Coproporphyrinogen-III (same value for aerobic and anaerobic oxidation); Saccharomyces cerevisiae [Poulson 1974]
- 0.0033 mM for Coproporphyrinogen-III (HemF mutant W123L); Escherichia coli [Breckau 2003]
- 0.0035 mM for Coproporphyrinogen-III (HemF mutants Y160F, W123L, and P133A); Escherichia coli [Breckau 2003]
- 0.0036 mM for Coproporphyrinogen-III (HemF mutant W124R); Escherichia coli [Breckau 2003]
- 0.0038 mM for Coproporphyrinogen-III (HemF mutant Y135F); Escherichia coli [Breckau 2003]
- 0.0041 mM for Coproporphyrinogen-III (HemF mutant Y170F); Escherichia coli [Breckau 2003]
- 0.0043 mM for Coproporphyrinogen-III (HemF mutants Y276F and W36L); Escherichia coli [Breckau 2003]
- 0.0051 mM for Coproporphyrinogen-III (mutant R262A, divinyl product, 37°C, pH not specified in the publication); Homo sapiens [Stephenson 2007b]
- 0.0051 mM for Coproporphyrinogen-III (mutant R262A, production to intermediate divinyl); Homo sapiens [Stephenson 2007a]
- 0.0051 mM for Harderoporphyrinogen (mutant enzyme R262A); Homo sapiens [Stephenson 2007a]
- 0.0087 mM for Coproporphyrinogen-III (mutant R262A); Homo sapiens [Stephenson 2007a]
- 0.0087 mM for Coproporphyrinogen-III (mutant R262A, total product, 37°C, pH not specified in the publication); Homo sapiens [Stephenson 2007b]
- 0.0087 mM for Coproporphyrinogen-III (mutant enzyme R262A); Homo sapiens [Stephenson 2007a]
- 0.0087 mM for Coproporphyrinogen-III (mutant enzyme R262A, at 37°C); Homo sapiens [Stephenson 2007a]
- 0.00967 mM for Coproporphyrinogen III (pH 7.5, 37°C, recombinant enzyme); Plasmodium falciparum [Nagaraj 2010]
- 0.011 mM for 3-[7-(2-carboxy-ethyl)-13,17-dibutyl-3,8,12,18-tetramethyl-porphyrinogen-2-yl]-propionic acid (at 37°C); Homo sapiens [Morgenthaler 2008]
- 0.011 mM for 3-[7-(2-carboxy-ethyl)-13,17-dipropyl-3,8,12,18-tetramethyl-porphyrinogen-2-yl]-propionic acid (at 37°C); Homo sapiens [Morgenthaler 2008]
- 0.012 mM for Coproporphyrinogen-III; Saccharomyces cerevisiae [Miyake 1968]
- 0.0151 mM for Coproporphyrinogen III (pH 7.5, 37°C, native enzyme); Plasmodium falciparum [Nagaraj 2010]
- 0.018-0.025 mM for Coproporphyrinogen-III (presence of phospholipids); Bos taurus [Yoshinaga 1980a]
- 0.025 mM for Coproporphyrinogen-III (crude extract); Bos taurus [Yoshinaga 1980a]
- 0.029 mM for pentacarboxylate porphyrinogen III; Rattus sp. [Elder 1978c]
- 0.03 mM for Coproporphyrinogen-III; Rattus sp. [Battle 1965]
- 0.03-0.05 mM for Coproporphyrinogen-III; Cereibacter sphaeroides [Tait 1972]
- 0.035 mM for Coproporphyrinogen-III; Chromatium sp. [Mori 1972]
- 0.036 mM for Coproporphyrinogen-III; Nicotiana tabacum [Hsu 1970]
- 0.039 mM for Harderoporphyrinogen (presence of L-alpha-phosphatidylethanolamine); Bos taurus [Yoshinaga 1980b]
- 0.044 mM for Harderoporphyrinogen; Bos taurus [Yoshinaga 1980b]
- 0.047 mM for Coproporphyrinogen-III; Mus musculus [Yoshinaga 1997, Kohno 1996]
- 0.048 mM for Coproporphyrinogen-III; Bos taurus [Yoshinaga 1997]
- 0.048 mM for Coproporphyrinogen-III (purified enzyme); Bos taurus [Yoshinaga 1980a]
- 0.05 mM for Coproporphyrinogen-III; Saccharomyces cerevisiae [Camadro 1986]
- 0.1 mM for Coproporphyrinogen-III (presence of activating lecithin); Mus musculus [Bogard 1989]
- 0.32 mM for Coproporphyrinogen-III; Mus musculus [Bogard 1989]

kcat:
- 0.000002 s-1 for Coproporphyrinogen-III (mutant D400A, total product, 37°C, pH not specified in the publication); Homo sapiens [Stephenson 2007b]
- 0.000006 s-1 for 3-[7-(2-carboxy-ethyl)-13,17-dibutyl-3,8,12,18-tetramethyl-porphyrinogen-2-yl]-propionic acid (at 37°C); Homo sapiens [Morgenthaler 2008]
- 0.000012 s-1 for Coproporphyrinogen-III (mutant R262A, divinyl product, 37°C, pH not specified in the publication); Homo sapiens [Stephenson 2007b]
- 0.0000123 s-1 for Harderoporphyrinogen (mutant enzyme R262A); Homo sapiens [Stephenson 2007a]
- 0.00002 s-1 for Coproporphyrinogen-III (mutant D400A); Homo sapiens [Stephenson 2007a]
- 0.00002 s-1 for Coproporphyrinogen-III (mutant enzyme D400A); Homo sapiens [Stephenson 2007a]
- 0.00002 s-1 for Coproporphyrinogen-III (mutant enzyme D400A, at 37°C); Homo sapiens [Stephenson 2007a]
- 0.000165 s-1 for 3-[7-(2-carboxy-ethyl)-13,17-dipropyl-3,8,12,18-tetramethyl-porphyrinogen-2-yl]-propionic acid (at 37°C); Homo sapiens [Morgenthaler 2008]
- 0.00025 s-1 for Coproporphyrinogen-III (mutant H158A); Homo sapiens [Gitter 2006]
- 0.000383 s-1 for Harderoporphyrinogen (mutant H158A); Homo sapiens [Gitter 2006]
- 0.0004167 s-1 for Coproporphyrinogen-III (mutant R262A); Homo sapiens [Stephenson 2007a]
- 0.00042 s-1 for Coproporphyrinogen-III (mutant R262A, total product, 37°C, pH not specified in the publication); Homo sapiens [Stephenson 2007b]
- 0.00042 s-1 for Coproporphyrinogen-III (mutant enzyme R262A, at 37°C); Homo sapiens [Stephenson 2007a]
- 0.00167 s-1 for Coproporphyrinogen-III (mutant R401A, divinyl product, 37°C, pH not specified in the publication); Homo sapiens [Stephenson 2007b]
- 0.00167 s-1 for Coproporphyrinogen-III (mutant R401A, production to intermediate divinyl); Homo sapiens [Stephenson 2007a]
- 0.0017 s-1 for 3-[7,13-di(2-carboxy-ethyl)-17-ethyl-3,8,12,18-tetramethyl-porphyrinogen-2-yl]-propionic acid (at 37°C); Homo sapiens [Morgenthaler 2008]
- 0.002 s-1 for mesoporphyrinogen-VI (mutant R401A, monovinyl product, 37°C, pH not specified in the publication); Homo sapiens [Stephenson 2007b]
- 0.002 s-1 for mesoporphyrinogen-VI (mutant R401A, production to intermediate monovinyl); Homo sapiens [Stephenson 2007a]
- 0.002 s-1 for mesoporphyrinogen-VI (mutant enzyme R401A); Homo sapiens [Stephenson 2007a]
- 0.002 s-1 for mesoporphyrinogen-VI (mutant enzyme R401A, at 37°C); Homo sapiens [Stephenson 2007a]
- 0.003 s-1 for Coproporphyrinogen-III (recombinant O2-dependent enzyme form); Escherichia coli [Breckau 2003]
- 0.0033 s-1 for Coproporphyrinogen-III (monovinyl as product); Homo sapiens [Cooper 2005a]
- 0.0033 s-1 for Coproporphyrinogen-III (with monovinyl product); Homo sapiens [Cooper 2005b]
- 0.0063 s-1 for 3-[7-(2-carboxy-ethyl)-13,17-diethyl-3,8,12,18-tetramethyl-porphyrinogen-2-yl]-propionic acid (at 37°C); Homo sapiens [Morgenthaler 2008]
- 0.0063 s-1 for mesoporphyrinogen-VI (wild type enzyme, at 37°C); Homo sapiens [Stephenson 2007a]
- 0.0063 s-1 for mesoporphyrinogen-VI (wild-type, monovinyl product, 37°C, pH not specified in the publication); Homo sapiens [Stephenson 2007b]
- 0.0063 s-1 for mesoporphyrinogen-VI (wild-type, production to intermediate monovinyl); Homo sapiens [Stephenson 2007a]
- 0.00633 s-1 for mesoporphyrinogen-VI (wild type enzyme); Homo sapiens [Stephenson 2007a]
- 0.009 s-1 for pentacarboxylate porphyrinogen 5dab (monovinyl as product); Homo sapiens [Cooper 2005a]
- 0.009 s-1 for pentacarboxylate porphyrinogen 5dab (total product); Homo sapiens [Cooper 2005a]
- 0.01167 s-1 for coproporphyrinogen-IV (with divinyl product); Homo sapiens [Cooper 2005b]
- 0.0125 s-1 for Coproporphyrinogen-III (divinyl as product); Homo sapiens [Cooper 2005a]
- 0.01616 s-1 for Coproporphyrinogen-III (total product); Homo sapiens [Cooper 2005a]
- 0.017 s-1 for Coproporphyrinogen III (pH and temperature not specified in the publication); Homo sapiens [Cooper 2005a]
- 0.017 s-1 for Harderoporphyrinogen (mutant enzyme R401A); Homo sapiens [Stephenson 2007a]
- 0.02 s-1 for Coproporphyrinogen-III (mutant R401A); Homo sapiens [Stephenson 2007a]
- 0.02 s-1 for Coproporphyrinogen-III (mutant R401A, total product, 37°C, pH not specified in the publication); Homo sapiens [Stephenson 2007b]
- 0.02 s-1 for Coproporphyrinogen-III (mutant enzyme R401A); Homo sapiens [Stephenson 2007a]
- 0.02 s-1 for Coproporphyrinogen-III (mutant enzyme R401A, at 37°C); Homo sapiens [Stephenson 2007a]
- 0.02667 s-1 for Coproporphyrinogen-III (wild-type, divinyl product, 37°C, pH not specified in the publication); Homo sapiens [Stephenson 2007b]
- 0.0267 s-1 for Coproporphyrinogen-III (wild-type, production to intermediate divinyl); Homo sapiens [Stephenson 2007a]
- 0.027 s-1 for Harderoporphyrinogen (wild type enzyme); Homo sapiens [Stephenson 2007a]
- 0.0283 s-1 for 3-[7,17-di(2-carboxy-ethyl)-13-ethyl-3,8,12,18-tetramethyl-porphyrinogen-2-yl]-propionic acid (at 37°C); Homo sapiens [Morgenthaler 2008]
- 0.0283 s-1 for coproporphyrinogen-IV (with monovinyl product); Homo sapiens [Cooper 2005b]
- 0.043 s-1 for coproporphyrinogen-IV (total product); Homo sapiens [Cooper 2005b]
- 0.045 s-1 for Coproporphyrinogen-III (wild type enzyme); Homo sapiens [Stephenson 2007a]
- 0.045 s-1 for Coproporphyrinogen-III (wild type enzyme, at 37°C); Homo sapiens [Stephenson 2007a]
- 0.045 s-1 for Coproporphyrinogen-III (wild-type); Homo sapiens [Stephenson 2007a]
- 0.045 s-1 for Coproporphyrinogen-III (wild-type, total product, 37°C, pH not specified in the publication); Homo sapiens [Stephenson 2007b]
- 0.055 s-1 for Coproporphyrinogen-III (with divinyl product); Homo sapiens [Cooper 2005b]
- 0.06 s-1 for Coproporphyrinogen-III (at 37°C); Homo sapiens [Morgenthaler 2008]
- 0.06 s-1 for Coproporphyrinogen-III (total product); Homo sapiens [Cooper 2005b]
- 0.06 s-1 for Coproporphyrinogen-III (wild-type); Homo sapiens [Gitter 2006]
- 0.1317 s-1 for Harderoporphyrinogen (wild-type); Homo sapiens [Gitter 2006]
- 0.42 s-1 for Coproporphyrinogen-III (mutant enzyme R262A); Homo sapiens [Stephenson 2007a]
- 0.6 s-1 for Coproporphyrinogen-III (mutant N272H, pH 7.2, 37°C); Homo sapiens [Li 2009]
- 1.8 s-1 for Coproporphyrinogen-III (wild-type, pH 7.2, 37°C); Homo sapiens [Li 2009]
- 16 s-1 for Coproporphyrinogen-III; Homo sapiens [Medlock 1996]

kcat/KM:
- 0.000003 mM-1 s-1 for Coproporphyrinogen-III (mutant R262A, divinyl product, 37°C, pH not specified in the publication); Homo sapiens [Stephenson 2007b]
- 0.000027 mM-1 s-1 for Coproporphyrinogen-III (mutant D400A, total product, 37°C, pH not specified in the publication); Homo sapiens [Stephenson 2007b]
- 0.000048 mM-1 s-1 for Coproporphyrinogen-III (mutant R262A, total product, 37°C, pH not specified in the publication); Homo sapiens [Stephenson 2007b]
- 0.001 mM-1 s-1 for mesoporphyrinogen-VI (mutant R401A, monovinyl product, 37°C, pH not specified in the publication); Homo sapiens [Stephenson 2007b]
- 0.00183 mM-1 s-1 for Coproporphyrinogen-III (mutant R401A, divinyl product, 37°C, pH not specified in the publication); Homo sapiens [Stephenson 2007b]
- 0.00683 mM-1 s-1 for Coproporphyrinogen-III (mutant R401A, total product, 37°C, pH not specified in the publication); Homo sapiens [Stephenson 2007b]
- 0.0113 mM-1 s-1 for mesoporphyrinogen-VI (wild-type, monovinyl product, 37°C, pH not specified in the publication); Homo sapiens [Stephenson 2007b]
- 0.0567 mM-1 s-1 for Coproporphyrinogen-III (wild-type, total product, 37°C, pH not specified in the publication); Homo sapiens [Stephenson 2007b]
- 0.07 mM-1 s-1 for Coproporphyrinogen-III (wild-type, divinyl product, 37°C, pH not specified in the publication); Homo sapiens [Stephenson 2007b]
- 3.5 mM-1 s-1 for Coproporphyrinogen III (pH and temperature not specified in the publication); Homo sapiens [Cooper 2005a]

References:
[Sorianello 2000] Sorianello, E.M.; Mazzetti, M.B. Function and structure of rat hepatic coproporphyrinogen oxidase (2000), Comp. Biochem. Physiol. B, 127, 155-164.
[Jones 2002] Jones, M.A.; He, J.; Lash, T.D. Kinetic studies of novel di- and tri-propionate substrates for the chicken red blood cell enzyme coproporphyrinogen oxidase (2002), J. Biochem., 131, 201-205.
[Martasek 1997] Martasek, P.; Camadro, J.M.; Raman, R.S.; Lecomte, M.C.; Le Caer, J.P.; Demeler, B.; Grandchamp, B.; Labbe, P. Human coproporphyrinogen oxidase. Biochemical characterization of recombinant normal and R231W mutated enzymes expressed in E. coli as soluble, catalytically active homodimers (1997), Cell. Mol. Biol., 43, 47-58.
[Yoshinaga 1997] Yoshinaga, T. Purification and properties of coproporphyrinogen III oxidase from bovine liver (1997), Methods Enzymol., 281, 355-367.
[Jones 1997] Jones, M.A.; Hamilton, M.L.; Lash, T.D. Effect of covalent modification on coproporphyrinogen oxidase from chicken red blood cells (1997), Prep. Biochem. Biotechnol., 27, 47-57.
[Medlock 1996] Medlock, A.E.; Dailey, H.A. Human coproporphyrinogen oxidase is not a metalloprotein (1996), J. Biol. Chem., 271, 32507-32510.
[Kohno 1996] Kohno, H.; Furukawa, T.; Tokunaga, R.; Taketani, S.; Yoshinaga, T. Mouse coprophorphyrinogen oxidase is a copper-containing enzyme: expression in E. coli and site-directed mutagenesis (1996), Biochim. Biophys. Acta, 1292, 156-162.
[Bogard 1989] Bogard, M.; Camadro, J.M.; Labbe, P. Purification and properties of mouse liver coproporphyrinogen oxidase (1989), Eur. J. Biochem., 181, 417-421.
[Li 1986] Li, F.; Lim, C.K.; Peters, T.J. A high-performance-liquid-chromatographic method for the assay of coproporphyrinogen oxidase activity in rat liver (1986), Biochem. J., 239, 481-484.
[Camadro 1986] Camadro, J.M.; Chambon, H.; Jolles, J.; Labbe, P. Purification and properties of coproporphyrinogen oxidase from yeast Saccharomyces cerevisiae (1986), Eur. J. Biochem., 156, 579-587.
[Yoshinaga 1980a] Yoshinaga, T.; Sano, S. Coproporphyrinogen oxidase. I. Purification, properties, and activation by phospholipids (1980), J. Biol. Chem., 255, 4722-4726.
[Yoshinaga 1980b] Yoshinaga, T.; Sano, S. Coproporphyrinogen oxidase. II. Reaction mechanism and role of tyrosine residues on the activity (1980), J. Biol. Chem., 255, 4727-4731.
[Grandchamp 1978] Grandchamp, B.; Phung, N.; Nordmann, Y. The mitochondrial localization of coproporphyrinogen III oxidase (1978), Biochem. J., 176, 97-102.
[Elder 1978c] Elder, G.H.; Evans, J.O. A radiochemical method for the measurement of coproporphyrinogen oxidase and the utilization of substrates other than coproporphyrinogen III by the enzyme from rat liver (1978), Biochem. J., 169, 205-214.
[Poulson 1974] Poulson, R.; Polglase, W.J. Aerobic and anaerobic coproporphyrinogenase activities in extracts from Saccharomyces cerevisiae. Purification and characterization (1974), J. Biol. Chem., 249, 6367-6371.
[Tait 1976] Tait, G.H. Coproporphyrinogenase activities in extracts of Rhodopseudomonas spheroids (1976), Biochem. J., 118, 28P-29P.
[Tait 1972] Tait, G.H. Coproporphyrinogenase activities in extracts of Rhodopseudomonas spheroids and Chromatium strain D (1972), Biochem. J., 128, 1159-1169.
[Mori 1972] Mori, M.; Sano, S. Studies on the formation of protoporphyrin IX by anaerobic bacteria (1972), Biochim. Biophys. Acta, 264, 252-262.
[Hsu 1970] Hsu, W.P.; Miller, G.W. Coproporphyrinogenase in tobacco (Nicotiana tabacum L.) (1970), Biochem. J., 117, 215-220.
[Miyake 1968] Miyake, S.; Sugimura, T. Coproporphyrinogenase in a respiration-deficient mutant of yeast lacking all cytochromes and accumulating coproporphyrin (1968), J. Bacteriol., 96, 1997-2003.
[Battle 1965] Battle, A.M.del C.; Benson, A.; Rimington, C. Purification and properties of coproporphyrinogenase (1965), Biochem. J., 97, 731-740.
[Susa 2002] Susa, S.; Daimon, M.; Ono, H.; Li, S.; Yoshida, T.; Kato, T. Heme inhibits the mitochondrial import of coproporphyrinogen oxidase. Comments (2002), Blood, 100, 4678-4679.
[Macieira 2003] Macieira, S.; Martins, B.M.; Huber, R. Oxygen-dependent coproporphyrinogen-III oxidase from Escherichia coli: one-step purification and biochemical characterisation (2003), FEMS Microbiol. Lett., 226, 31-37.
[Breckau 2003] Breckau, D.; Mahlitz, E.; Sauerwald, A.; Layer, G.; Jahn, D. Oxygen-dependent coproporphyrinogen III oxidase (HemF) from Escherichia coli is stimulated by manganese (2003), J. Biol. Chem., 278, 46625-46631.
[Santana 2002] Santana, M.A.; Tan, F.C.; Smith, A.G. Molecular characterization of coproporphyrinogen oxidase from Glycine max and Arabidopsis thaliana (2002), Plant Physiol. Biochem., 40, 289-298.
[Stephenson 2005] Stephenson, J.R.; Thomas, N.E.; Friesen, J.A.; Jones, M.A. Use of crosslinking to assess subunit interaction of recombinant human coproporphyrinogen oxidase (2005), Am. J. Biochem. Biotechnol., 1, 103-106.
[Cooper 2005a] Cooper, C.L.; Stob, C.M.; Jones, M.A.; Lash, T.D. Metabolism of pentacarboxylate porphyrinogens by highly purified human coproporphyrinogen oxidase: further evidence for the existence of an abnormal pathway for heme biosynthesis (2005), Bioorg. Med. Chem., 13, 6244-6251.
[Cooper 2005b] Cooper, C.L.; Lash, T.D.; Jones, M.A. Kinetic evaluation of human cloned coproporphyrinogen oxidase using a ring isomer of the natural substrate (2005), Med. Sci. Monit., 11, BR420-BR425.
[Gitter 2006] Gitter, S.J.; Cooper, C.L.; Friesen, J.A.; Jones, M.A. Investigation of the catalytic and structural roles of conserved histidines of human coproporphyrinogen oxidase using site-directed mutagenesis (2006), Med. Sci. Monit., 13, BR1-BR10.
[Stephenson 2007a] Stephenson, J.R.; Stacey, J.A.; Morgenthaler, J.B.; Friesen, J.A.; Lash, T.D.; Jones, M.A. Role of aspartate 400, arginine 262, and arginine 401 in the catalytic mechanism of human coproporphyrinogen oxidase (2007), Protein Sci., 16, 401-410.
[Wang 2008] Wang, Y.; Gatti, P.; Sadilek, M.; Scott, C.R.; Turecek, F.; Gelb, M.H. Direct assay of enzymes in heme biosynthesis for the detection of porphyrias by tandem mass spectrometry. Uroporphyrinogen decarboxylase and coproporphyrinogen III oxidase (2008), Anal. Chem., 80, 2599-2605.
[Morgenthaler 2008] Morgenthaler, J.B.; Barto, R.L.; Lash, T.D.; Jones, M.A. Use of di- and tripropionate substrate analogs to probe the active site of human recombinant coproporphyrinogen oxidase (2008), Med. Sci. Monit., 14, BR1-BR7.
[Li 2009] Li, T.; Woods, J.S. Cloning, expression, and biochemical properties of CPOX4, a genetic variant of coproporphyrinogen oxidase that affects susceptibility to mercury toxicity in humans (2009), Toxicol. Sci., 109, 228-236.
[Nagaraj 2010] Nagaraj, V.A.; Prasad, D.; Arumugam, R.; Rangarajan, P.N.; Padmanaban, G. Characterization of coproporphyrinogen III oxidase in Plasmodium falciparum cytosol (2010), Parasitol. Int., 59, 121-127.
[Labbe 1997] Labbe, P. Purification and properties of coproporphyrinogen III oxidase from yeast (1997), Methods Enzymol., 281, 367-378.
[Stephenson 2007b] Stephenson, J.R.; Stacey, J.A.; Morgenthaler, J.B.; Friesen, J.A.; Lash, T.D.; Jones, M.A. Role of aspartate 400, arginine 262, and arginine 401 in the catalytic mechanism of human coproporphyrinogen oxidase (2007), Protein Sci., 16, 401-410 .